MNXR155842: DM1PE 2

Reaction: 2-hydroxy-5-methylsulfanyl-3-oxopent-1-enyl phosphate = 5-(methylsulfanyl)-D-ribulose 1-phosphate
Not balanced or not checked.
Compounds:
- 2-hydroxy-5-methylsulfanyl-3-oxopent-1-enyl phosphate (MNXM1371684; chebi:59505), C6H9O6PS, charge -2, SMILES CSCCC(=O)C(O)=COP(=O)([O-])[O-]
- 5-(methylsulfanyl)-D-ribulose 1-phosphate (MNXM737603; chebi:58548), C6H11O7PS, charge -2, SMILES CSC[C@@H](O)[C@@H](O)C(=O)COP(=O)([O-])[O-]

The same reaction in each source database:
- BiGG DM1PE_2 (DM1PE 2): 2 hydroxy 3 keto 5 methylthiopentenyl 1 phosphate C6H8O6PS = 5-Methylthio-5-deoxy-D-ribulose 1-phosphate
